GSX2
Organism: Homo sapiens
Identifier: Q9BZM3
Protein name: GS homeobox 2

Regulation collected from pathway and interaction resources:
1. PAX6 (Paired box protein Pax-6) represses transcription of GSX2 [Pavlidis2021; PMID 26138486]
2. Binding partners, no direction known: ABL1 [DOMINO, SPIKE; PMID 17474147]; GRB2 [DOMINO, SPIKE; PMID 17474147]

Intercellular roles and location: intracellular